# N,N-dimethylglycine/sarcosine dehydrogenase (ferredoxin)
EC 1.5.7.3
Class: Oxidoreductases > Acting on the CH-NH group of donors > With an iron-sulfur protein as acceptor
Systematic name: N,N-dimethylglycine/sarcosine:ferredoxin oxidoreductase (demethylating)
Also called: ddhC (gene name); dgcA (gene name)

Reaction:
* (1) N,N-dimethylglycine + 2 oxidized ferredoxin + H2O = sarcosine + formaldehyde + 2 reduced ferredoxin + 2 H+
* (2) sarcosine + 2 oxidized ferredoxin + H2O = glycine + formaldehyde + 2 reduced ferredoxin + 2 H+

Reactions in KEGG:
* N,N-Dimethylglycine + 2 Oxidized ferredoxin + H2O <=> Sarcosine + Formaldehyde + 2 Reduced ferredoxin + 2 H+ (R13028)
* Sarcosine + 2 Oxidized ferredoxin + H2O <=> Glycine + Formaldehyde + 2 Reduced ferredoxin + 2 H+ (R13029)

Substrates:
* N,N-dimethylglycine; oxidized ferredoxin; H2O; sarcosine

Products:
* sarcosine; formaldehyde; reduced ferredoxin; H+; glycine

Pathways:
* Glycine, serine and threonine metabolism (map00260)
* Metabolic pathways (map01100)

Comment:
* This bacterial enzyme is involved in degradation of glycine betaine. The enzyme contains non-covalently bound FAD and NAD(P) cofactors, and catalyses the demethylation of both N,N-dimethylglycine and sarcosine, releasing formaldehyde and forming glycine as the final product. The enzyme can utilize both NAD+ and NADP+, but the catalytic efficiency with NAD+ is ~5-fold higher. The native electron acceptor of the enzyme is a membrane-bound clostridial-type ferredoxin, which transfers the electrons to an electron-transfer flavoprotein (ETF).

Orthologs:
* N,N-dimethylglycine/sarcosine dehydrogenase (dgcA, ddhC, K21833)

History:
* EC 1.5.7.3 created 2022

References:
* Wargo MJ et al. Identification of two gene clusters and a transcriptional regulator required for Pseudomonas aeruginosa glycine betaine catabolism. J Bacteriol 190:2690-9 (2008) PMID:17951379
* Yang T et al. Role of N,N-Dimethylglycine and Its Catabolism to Sarcosine in Chromohalobacter salexigens DSM 3043. Appl Environ Microbiol 86:e01186-20 (2020) PMID:32631860
